# transport protein ExbD (exbD1, PA0199)

Organism: Pseudomonas aeruginosa PAO1
Location: Cytoplasmic Membrane
General function: transport
Specific function: transporter activity

## Gene Ontology
Component: membrane
Function: transporter activity
Process: transport